MTIF3: pathway-derived functional interactions
Reactome functional interaction network. Organism: Homo sapiens.

- MTIF3 acts on [catalysis, shared input] GADD45GIP1, MRPL1, MRPL10, MRPL11, MRPL12, MRPL13, MRPL14, MRPL15, MRPL16, MRPL17, MRPL18, MRPL19, MRPL2, MRPL20, MRPL21, MRPL22, MRPL23, MRPL24, MRPL27, MRPL28, MRPL3, MRPL30, MRPL32, MRPL33, MRPL34, MRPL35, MRPL36, MRPL37, MRPL38, MRPL39, MRPL4, MRPL40, MRPL41, MRPL42, MRPL43, MRPL44, MRPL45, MRPL46, MRPL47, MRPL48, MRPL49, MRPL50, MRPL51, MRPL52, MRPL53, MRPL54, MRPL55, MRPL57, MRPL58, MRPL9, OXA1L.
- MTIF3 is functionally linked, without direction, to [same complex, shared input] AURKAIP1, CHCHD1, DAP3, ERAL1, KGD4, MRPS10, MRPS11, MRPS12, MRPS14, MRPS15, MRPS16, MRPS17, MRPS18A, MRPS18B, MRPS18C, MRPS2, MRPS21, MRPS22, MRPS23, MRPS24, MRPS25, MRPS26, MRPS27, MRPS28, MRPS30, MRPS31, MRPS33, MRPS34, MRPS35, MRPS5, MRPS6, MRPS7, MRPS9, MTIF2, PTCD3.